NuA4/Tip60 HAT complex 3

Organism: Homo sapiens

Subunits:
Actin-like protein 6A (ACTL6A, UniProt O96019). Involved in transcriptional activation and repression of select genes by chromatin remodeling (alteration of DNA-nucleosome topology). Required for maximal ATPase activity of SMARCA4/BRG1/BAF190A and for association of the SMARCA4/BRG1/BAF190A containing remodeling complex BAF with chromatin/nuclear matrix. Belongs to the neural progenitors-specific chromatin remodeling complex (npBAF complex) and is required for the proliferation of neural progenitors. During neural development a switch from a stem/progenitor to a post-mitotic chromatin remodeling mechanism occurs as neurons exit the cell cycle and become committed to their adult state. The transition from proliferating neural stem/progenitor cells to post-mitotic neurons requires a switch in subunit composition of the npBAF and nBAF complexes. As neural progenitors exit mitosis and differentiate into neurons, npBAF complexes which contain ACTL6A/BAF53A and PHF10/BAF45A, are exchanged for homologous alternative ACTL6B/BAF53B and DPF1/BAF45B or DPF3/BAF45C subunits in neuron-specific complexes (nBAF). The npBAF complex is essential for the self-renewal/proliferative capacity of the multipotent neural stem cells. The nBAF complex along with CREST plays a role regulating the activity of genes essential for dendrite growth (By similarity). Component of the NuA4 histone acetyltransferase (HAT) complex which is involved in transcriptional activation of select genes principally by acetylation of nucleosomal histones H4 and H2A. This modification may both alter nucleosome - DNA interactions and promote interaction of the modified histones with other proteins which positively regulate transcription. This complex may be required for the activation of transcriptional programs associated with oncogene and proto-oncogene mediated growth induction, tumor suppressor mediated growth arrest and replicative senescence, apoptosis, and DNA repair. NuA4 may also play a direct role in DNA repair when recruited to sites of DNA damage. Putative core component of the chromatin remodeling INO80 complex which is involved in transcriptional regulation, DNA replication and probably DNA repair.
Bromodomain-containing protein 8 (BRD8, UniProt Q9H0E9). May act as a coactivator during transcriptional activation by hormone-activated nuclear receptors (NR). Isoform 2 stimulates transcriptional activation by AR/DHTR, ESR1/NR3A1, RXRA/NR2B1 and THRB/ERBA2. At least isoform 1 and isoform 2 are components of the NuA4 histone acetyltransferase (HAT) complex which is involved in transcriptional activation of select genes principally by acetylation of nucleosomal histones H4 and H2A. This modification may both alter nucleosome - DNA interactions and promote interaction of the modified histones with other proteins which positively regulate transcription. This complex may be required for the activation of transcriptional programs associated with oncogene and proto-oncogene mediated growth induction, tumor suppressor mediated growth arrest and replicative senescence, apoptosis, and DNA repair. NuA4 may also play a direct role in DNA repair when recruited to sites of DNA damage. Component of a SWR1-like complex that specifically mediates the removal of histone H2A.Z/H2AFZ from the nucleosome.
DNA methyltransferase 1-associated protein 1 (DMAP1, UniProt Q9NPF5). Involved in transcription repression and activation. Its interaction with HDAC2 may provide a mechanism for histone deacetylation in heterochromatin following replication of DNA at late firing origins. Can also repress transcription independently of histone deacetylase activity. May specifically potentiate DAXX-mediated repression of glucocorticoid receptor-dependent transcription. Component of the NuA4 histone acetyltransferase (HAT) complex which is involved in transcriptional activation of select genes principally by acetylation of nucleosomal histones H4 and H2A. This modification may both alter nucleosome - DNA interactions and promote interaction of the modified histones with other proteins which positively regulate transcription. This complex may be required for the activation of transcriptional programs associated with oncogene and proto-oncogene mediated growth induction, tumor suppressor mediated growth arrest and replicative senescence, apoptosis, and DNA repair. NuA4 may also play a direct role in DNA repair when recruited to sites of DNA damage. Participates in the nuclear localization of URI1 and increases its transcriptional corepressor activity.
E1A-binding protein p400 (EP400, UniProt Q96L91), EC 3.6.4.-. Component of the NuA4 histone acetyltransferase complex which is involved in transcriptional activation of select genes principally by acetylation of nucleosomal histones H4 and H2A. This modification may both alter nucleosome - DNA interactions and promote interaction of the modified histones with other proteins which positively regulate transcription. May be required for transcriptional activation of E2F1 and MYC target genes during cellular proliferation. The NuA4 complex ATPase and helicase activities seem to be, at least in part, contributed by the association of RUVBL1 and RUVBL2 with EP400. May regulate ZNF42 transcription activity. Component of a SWR1-like complex that specifically mediates the removal of histone H2A.Z/H2AFZ from the nucleosome.
Enhancer of polycomb homolog 1 (EPC1, UniProt Q9H2F5). Component of the NuA4 histone acetyltransferase (HAT) complex which is involved in transcriptional activation of select genes principally by acetylation of nucleosomal histones H4 and H2A. This modification may both alter nucleosome - DNA interactions and promote interaction of the modified histones with other proteins which positively regulate transcription. This complex may be required for the activation of transcriptional programs associated with oncogene and proto-oncogene mediated growth induction, tumor suppressor mediated growth arrest and replicative senescence, apoptosis, and DNA repair. NuA4 may also play a direct role in DNA repair when directly recruited to sites of DNA damage.
Histone acetyltransferase KAT5 (KAT5, UniProt Q92993), EC 2.3.1.48. Catalytic subunit of the NuA4 histone acetyltransferase complex which is involved in transcriptional activation of select genes principally by acetylation of nucleosomal histones H4 and H2A. This modification may both alter nucleosome-DNA interactions and promote interaction of the modified histones with other proteins which positively regulate transcription. This complex may be required for the activation of transcriptional programs associated with oncogene and proto-oncogene mediated growth induction, tumor suppressor mediated growth arrest and replicative senescence, apoptosis, and DNA repair. NuA4 may also play a direct role in DNA repair when recruited to sites of DNA damage. Directly acetylates and activates ATM. In case of HIV-1 infection, interaction with the viral Tat protein leads to KAT5 polyubiquitination and targets it to degradation.
Inhibitor of growth protein 3 (ING3, UniProt Q9NXR8). Component of the NuA4 histone acetyltransferase (HAT) complex which is involved in transcriptional activation of select genes principally by acetylation of nucleosomal histones H4 and H2A. This modification may both alter nucleosome - DNA interactions and promote interaction of the modified histones with other proteins which positively regulate transcription. This complex may be required for the activation of transcriptional programs associated with oncogene and proto-oncogene mediated growth induction, tumor suppressor mediated growth arrest and replicative senescence, apoptosis, and DNA repair. NuA4 may also play a direct role in DNA repair when directly recruited to sites of DNA damage. Component of a SWR1-like complex that specifically mediates the removal of histone H2A.Z/H2AFZ from the nucleosome.
Mortality factor 4-like protein 1 (MORF4L1, UniProt Q9UBU8). Component of the NuA4 histone acetyltransferase (HAT) complex which is involved in transcriptional activation of select genes principally by acetylation of nucleosomal histones H4 and H2A. This modification may both alter nucleosome - DNA interactions and promote interaction of the modified histones with other proteins which positively regulate transcription. This complex may be required for the activation of transcriptional programs associated with oncogene and proto-oncogene mediated growth induction, tumor suppressor mediated growth arrest and replicative senescence, apoptosis, and DNA repair. The NuA4 complex ATPase and helicase activities seem to be, at least in part, contributed by the association of RUVBL1 and RUVBL2 with EP400. NuA4 may also play a direct role in DNA repair when directly recruited to sites of DNA damage. Also component of the mSin3A complex which acts to repress transcription by deacetylation of nucleosomal histones. Required for homologous recombination repair (HRR) and resistance to mitomycin C (MMC). Involved in the localization of PALB2, BRCA2 and RAD51, but not BRCA1, to DNA-damage foci.
RuvB-like 1 (RUVBL1, UniProt Q9Y265), EC 3.6.4.12. Possesses single-stranded DNA-stimulated ATPase and ATP-dependent DNA helicase (3' to 5') activity; hexamerization is thought to be critical for ATP hydrolysis and adjacent subunits in the ring-like structure contribute to the ATPase activity. Component of the NuA4 histone acetyltransferase complex which is involved in transcriptional activation of select genes principally by acetylation of nucleosomal histones H4 and H2A. This modification may both alter nucleosome - DNA interactions and promote interaction of the modified histones with other proteins which positively regulate transcription. This complex may be required for the activation of transcriptional programs associated with oncogene and proto-oncogene mediated growth induction, tumor suppressor mediated growth arrest and replicative senescence, apoptosis, and DNA repair. The NuA4 complex ATPase and helicase activities seem to be, at least in part, contributed by the association of RUVBL1 and RUVBL2 with EP400. NuA4 may also play a direct role in DNA repair when recruited to sites of DNA damage. Proposed core component of the chromatin remodeling INO80 complex which is involved in transcriptional regulation, DNA replication and probably DNA repair. Plays an essential role in oncogenic transformation by MYC and also modulates transcriptional activation by the LEF1/TCF1-CTNNB1 complex. Essential for cell proliferation. May be able to bind plasminogen at cell surface and enhance plasminogen activation.
Transformation/transcription domain-associated protein (TRRAP, UniProt Q9Y4A5). Adapter protein, which is found in various multiprotein chromatin complexes with histone acetyltransferase activity (HAT), which gives a specific tag for epigenetic transcription activation. Component of the NuA4 histone acetyltransferase complex which is responsible for acetylation of nucleosomal histones H4 and H2A. Plays a central role in MYC transcription activation, and also participates in cell transformation by MYC. Required for p53/TP53-, E2F1- and E2F4-mediated transcription activation. Also involved in transcription activation mediated by the adenovirus E1A, a viral oncoprotein that deregulates transcription of key genes. Probably acts by linking transcription factors such as E1A, MYC or E2F1 to HAT complexes such as STAGA thereby allowing transcription activation. Probably not required in the steps following histone acetylation in processes of transcription activation. May be required for the mitotic checkpoint and normal cell cycle progression. Component of a SWR1-like complex that specifically mediates the removal of histone H2A.Z/H2AFZ from the nucleosome.